Regulon: SrlR regulon
Organism: Serratia proteamaculans 568
Source: RegPrecise 3
Regulator type: Transcription factor
Regulation mode: repressor
Size: 7 genes in 1 operons
Method: comparative genomics reconstruction; positions are relative to the first gene's start codon
Biological process: Sorbitol utilization
Effector: Sorbitol-6-phosphate
Regulator family: DeoR
Regulator locus tag: Spro_3574
Regulog: SrlR - Enterobacteriales

Regulated operons:
- srlA-srlE-srlB-srlD-srlM-srlR-gutQ. Site: AACTTTCA-(13)-ATCTTTCA at -139 (score 9). Genes: srlA (Spro_3569): PTS system, glucitol/sorbitol-specific IIC component (EC 2.7.1.69); srlE (Spro_3570): PTS system, glucitol/sorbitol-specific IIB component and second of two IIC components (EC 2.7.1.69); srlB (Spro_3571): PTS system, glucitol/sorbitol-specific IIA component (EC 2.7.1.69); srlD (Spro_3572): Sorbitol-6-phosphate 2-dehydrogenase (EC 1.1.1.140); srlM (Spro_3573): Glucitol operon activator protein; srlR (Spro_3574): transcriptional repressor for glucitol operon (DeoR family); gutQ (Spro_3575): putative sugar phosphate isomerase.
